MNXR170595: reaction in the MetaNetX namespace

Reaction: [aequorin] (MNXM1090970) + 3 Ca(2+) (MNXM128) = [aequorin]--dioxetanone (MNXM1090972)
Not balanced or not checked.
Compounds:
- [aequorin] (MNXM1090970; rheaG:14804)
- Ca(2+) (MNXM128; chebi:29108), Ca, charge 2, SMILES [Ca+2]
- [aequorin]--dioxetanone (MNXM1090972; rheaG:14806)

The same reaction in each source database:
- Rhea 55884: [aequorin] + 3 Ca(2+) = [aequorin]--dioxetanone
